D-Fructose 1,6-bisphosphate = Dihydroxy-acetone phosphate + D-Glyceraldehyde 3-phosphate ( Fructose and Mannose metabolism )
Source: INOH, through Pathway Commons. Organism: Homo sapiens.
Pathway Commons derived these pairs by rule from the database's reactions. Any PMIDs belong to those reactions, and may not test the pair. Where INOH names a whole class, such as kinases, every member is listed, tested or not.

Network:
- Each of D-Fructose 1,6-bisphosphate, dihydroxyacetone phosphate, D-glyceraldehyde 3-phosphate is consumed under control of ALDOA, ALDOB, ALDOC.
- D-Fructose 1,6-bisphosphate is used to produce D-glyceraldehyde 3-phosphate, dihydroxyacetone phosphate.
- Each of dihydroxyacetone phosphate, D-glyceraldehyde 3-phosphate is used to produce D-Fructose 1,6-bisphosphate.
- Each of ALDOA, ALDOB, ALDOC controls production of D-Fructose 1,6-bisphosphate, D-glyceraldehyde 3-phosphate, dihydroxyacetone phosphate.
- dihydroxyacetone phosphate reacts with D-glyceraldehyde 3-phosphate.

Genes (3): ALDOA, ALDOB, ALDOC
Small molecules (3): D-Fructose 1,6-bisphosphate; D-glyceraldehyde 3-phosphate; dihydroxyacetone phosphate